A compound

Properties:
- Formula: C7H13O8P
- Exact mass: 256.0348
- Mol weight: 256.15

Reactions:
- Valienone 7-phosphate <=> this compound (R11236)
- this compound <=> Validamine 7-phosphate (R11238)
- ATP + Validone <=> ADP + this compound (R11406, EC 2.7.1.214)

Pathways:
- Acarbose and validamycin biosynthesis (map00525)
- Metabolic pathways (map01100)
- Biosynthesis of secondary metabolites (map01110)

Modules:
- Validamycin A biosynthesis, sedoheptulopyranose-7P => validamycin A (M00815)

The compound described above: Validone 7-phosphate
KEGG compound C21218

Cross-references:
- PubChem: 315431333
